ZBTB42: pathway-derived functional interactions
Reactome functional interaction network. Organism: Homo sapiens.

ZBTB42 is acted on by [expression control] FOXA1.